Pathway figure: Biotechnological advances for improving natural pigment production: a state-of-the-art review
Paper: Biotechnological advances for improving natural pigment production: a state-of-the-art review. Xiaomei Lyu, et al. Bioresour Bioprocess. 2022 Dec;9(1):8. PMC10992905, F7

Caption: Schematic for the biosynthetic pathways of tetrapyrroles. Tetrapyrroles, including vitamin B12, F430, siroheme, chlorophyll and heme, are initiated from condensation of glycine and succinyl-CoA or synthesized through C5pathway from the C5-skeleton of glutamate
